Cdc42bpb: innate immunity interactions
Curated in InnateDB. Organism: Mus musculus.

Eed interacts with Cdc42bpb (physical association). coimmunoprecipitation, stem cell, embryo, PMID 24457600; affinity chromatography technology, PMID 24457600